2,4,5-trichlorophenoxyacetate degradation

Organisms with evidence: Paraburkholderia phenoliruptrix, Pseudomonas sp. WBC-3, Burkholderia sp. AK-5, Rhizobium sp. MTP-10005, Corynebacterium glutamicum ATCC 13032, Rhodococcus opacus, Rhodococcus jostii RHA1, Cupriavidus pinatubonensis JMP134, Sphingobium indicum, Pseudomonas knackmussii, Pseudomonas sp. P51, Sphingobium chlorophenolicum, Hydrogenophaga intermedia
Source: MetaCyc
The source copy stores no step order; order and directions below are inferred from shared metabolites.

Steps:
1. 2,5-dichloro-p-quinol + oxygen + FADH2 => 5-chlorohydroxyquinone + chloride + H2O + FAD + 3 H+ (EC 1.14.14.-; RXN-10135)
   enzyme: 2,5-dichloro-p-quinol 2-monooxygenase [Burkholderia phenoliruptrix], encoded by tftD (O87009); cofactors: FAD
2. 5-chlorohydroxyquinone + FADH2 <=> 5-chlorohydroxyquinol + FAD (EC 1.3.8.-; RXN-12313; spontaneous)
3. 5-chlorohydroxyquinol => 2-hydroxy-1,4-benzoquinone + chloride + 2 H+ (EC 4.5.1.-; RXN-10136)
   enzyme: 5-chlorohydroxyquinol dechlorinase [Burkholderia phenoliruptrix], encoded by tftG (Q45075)
4. 2-hydroxy-1,4-benzoquinone + NADH + 2 H+ => hydroxyquinol + NAD+ (EC 1.6.5.7; 1.6.5.7-RXN)
   enzyme: hydroxybenzoquinone reductase [Pseudomonas sp. WBC-3], encoded by pnpB (C1I202)
   enzyme: 2-hydroxy-1,4-benzoquinone reductase [Burkholderia sp. AK-5], encoded by AB518003 (D3KVM6); inhibited by p-chloromercuribenzoate, Hg2+, Zn2+, tiron, 5,5'-dithio-bis-2-nitrobenzoate
   enzyme: hydroxybenzoquinone reductase, gene not recorded (protein 2,4,5-trichlorophenoxyacetate 1,2-dioxygenase reductase component); cofactors: FMN
5. hydroxyquinol + oxygen => 2 H+ + 2-maleylacetate (EC 1.13.11.37; RXN-10137)
   enzyme: hydroxyquinol 1,2-dioxygenase [Rhizobium sp. MTP-10005], encoded by graB (A1IIX3); cofactors: Fe3+
   enzyme: 1,2,4-trihydroxybenzene 1,2-dioxygenase [Burkholderia phenoliruptrix], encoded by tftH (Q45076)
   enzyme: hydroxyquinol 1,2-dioxygenase [Corynebacterium glutamicum], encoded by Cgl3056, Cgl1160
   enzyme: 1,2,4-trihydroxybenzene 1,2-dioxygenase, gene not recorded; inhibited by EDTA, 2,2'-dipyridyl, azide, o-phenanthroline, Ag+, Hg2+, Mg2+
   enzyme: hydroxyquinol 1,2-dioxygenase [Rhodococcus opacus], encoded by npcC (Q6F4M7)
   enzyme: hydroxyquinol 1,2-dioxygenase [Rhodococcus jostii], encoded by tsdC (Q0SFL8)
   enzyme: 1,2,4-trihydroxybenzene 1,2-dioxygenase, encoded by pnpC (C6FI44)
6. 2-maleylacetate + NAD(P)H + H+ => 3-oxoadipate + NAD(P)+ (EC 1.3.1.32; MALEYLACETATE-REDUCTASE-RXN)
   enzyme: maleylacetate reductase, encoded by pnpE (C1I208)
   enzyme: maleylacetate reductase [Burkholderia phenoliruptrix], encoded by tftE (Q45072)
   enzyme: 2-maleylacetate reductase [Ralstonia eutropha], encoded by tcpD (Q471H8)
   enzyme: maleylacetate reductase [Sphingobium japonicum], encoded by linF (SJA_C2-04820)
   enzyme: 2-maleylacetate reductase, encoded by clcE
   enzyme: maleylacetate reductase [Pseudomonas knackmussii], encoded by clcE (O30847)
   enzyme: maleylacetate reductase [Ralstonia eutropha], encoded by tfdFI (Reut_D6463)
   enzyme: maleylacetate reductase [Corynebacterium glutamicum], encoded by Cgl1159 (Q8NR93), Cgl3057 (Q8NL91)
   enzyme: maleylacetate reductase [Rhizobium sp. MTP-10005], encoded by graC (A1IIX4)
   enzyme: maleylacetate reductase [Rhodococcus jostii], encoded by tsdD (Q0SFL7)
   enzyme: maleylacetate reductase [Rhodococcus opacus], encoded by macA (O84992)
   enzyme: 2-maleylacetate reductase [Pseudomonas sp. P51], encoded by tcbF (P27101)
   enzyme: maleylacetate reductase [Sphingobium chlorophenolicum], encoded by pcpE (Q8KN40)
   enzyme: 2-maleylacetate reductase [Hydrogenophaga intermedia], encoded by MAR
7. 2,4,5-trichloro-phenoxyacetate + oxygen + NADH => 2,4,5-trichlorophenol + glyoxylate + H2O + NAD+ (RXN-10133)
   enzyme: 2,4,5-trichlorophenoxyacetate hydroxylase [Burkholderia phenoliruptrix], encoded by tftB (Q51593) + tftA (Q51592); cofactors: a [2Fe-2S] iron-sulfur cluster, FAD, Fe2+
8. 2,4,5-trichlorophenol + oxygen + FADH2 => 2,5-dichloro-p-quinone + chloride + H2O + FAD + H+ (EC 1.14.14.-; RXN-10134)
   enzyme: 2,4,5-trichlorophenol-4-monooxygenase [Burkholderia phenoliruptrix], encoded by tftD (O87009); cofactors: FAD
9. H+ + 2,5-dichloro-p-quinol + FAD => 2,5-dichloro-p-quinone + FADH2 (EC 1.3.8.-; RXN-12312; spontaneous)

Genes (27): tftD, tftG, pnpB, AB518003, graB, tftH, Cgl3056, Cgl1160, npcC, tsdC, pnpC, pnpE, tftE, tcpD, linF, clcE, tfdFI, Cgl1159, graC, tsdD, macA, tcbF, pcpE, Cgl3057, MAR, tftB, tftA

Identifier: PWY-6200
Synonyms: 2,4,5-trichlorophenoxyacetate degradation,2,4,5-trichlorophenoxyacetic acid degradation,2,4,5-T degradation
Pathway class: Chloroaromatic Compound Degradation
Expected taxonomic range: Bacteria
